Complex: AMPK complex, alpha2-beta1-gamma2 variant
Organism: Mus musculus
Complex Portal accession: CPX-5858
Also called: AMPK complex; AMP-activated protein kinase complex
Assembly: Heterotrimer

Energy sensor serine/threonine kinase that plays a key role in regulating cellular energy metabolism. Energy stress manifests as a drop in the ratio of adenosine triphosphate (ATP) to AMP/ADP, which activates AMPK's kinase activity, allowing it to upregulate ATP-generating catabolic pathways and to reduce energy-consuming catabolic pathways and cellular programs: inhibits protein, carbohydrate and lipid biosynthesis, as well as cell growth and proliferation. AMPK acts via direct phosphorylation of metabolic enzymes, and by longer-term effects via phosphorylation of transcription regulators.

Properties: Heterotrimer consisting of a catalytic alpha-subunit (Prkaa1 or Prkaa2), a scaffolding beta-subunit (Prkab1 or Prkab2) and a regulatory gamma-subunit (Prkag1, Prkag2 or Prkag3) subunits. The beta scaffolding subunit mediates AMPK assembly by bridging alpha and gamma subunits. Alterations in AMP/ATP ratio are sensed by the gamma subunit through four cystathionine beta-synthase (CBS) motifs forming three AMP binding sites, two of which are exchangeable with ATP. The alpha catalytic subunit contains an N-terminal Ser/Thr kinase domain (KD), a putative autoinhibitory domain (AID) and a C-terminal region required for beta subunit binding. AMPK is activated (approximately 1000-fold) via phosphorylation of a conserved threonine in the activation loop of the KD by upstream protein kinases. Binding of AMP to the non-catalytic gamma subunit results in allosteric activation, inducing phosphorylation on Thr-172 of the alpha subunit.

Gene Ontology: AMP-activated protein kinase activity (GO:0004679); ATP binding (GO:0005524); nucleotide-activated protein kinase complex (GO:0031588); AMP binding (GO:0016208)

Components:
Prkaa2 (5'-AMP-activated protein kinase catalytic subunit alpha-2, UniProt Q8BRK8), 1 copy
Prkag2 (5'-AMP-activated protein kinase subunit gamma-2, UniProt Q91WG5), 1 copy
Prkab1 (5'-AMP-activated protein kinase subunit beta-1, UniProt Q9R078), 1 copy

EC: 2.7.11.1
Rhea reactions: RHEA:46608
Evidence: biological system reconstruction evidence based on homology evidence used in manual assertion (ECO:0005610)
References: PMID 25412657, PMID 30423971